# Lysine regulon

Organism: Actinobacillus pleuropneumoniae serovar 7 str. AP76
Source: RegPrecise 3
Regulator type: RNA regulatory element
Size: 2 genes in 2 operons
Method: comparative genomics reconstruction; positions are relative to the first gene's start codon

Regulated operons:
- lysC. Element: ATTGCGGGAGAGGCG... at -279 (score 57.2). Genes: lysC (APP7_0752): Aspartokinase (EC 2.7.2.4).
- lysW. Element: CAAATCGTAGAGGTG... at -296 (score 138.3). Genes: lysW (APP7_0526): Predicted lysine transporter, NhaC family.

Biological process: Lysine biosynthesis
Effector: Lysine
Regulator family: RF00168
Regulog: Lysine - Pasteurellales
